Pathway: protein lipoylation via endogenous pathway
Organism: Kineococcus radiotolerans (strain ATCC BAA-149 / DSM 14245 / SRS30216)

Class: Protein modification

Sub-pathway: protein N(6)-(lipoyl)lysine from octanoyl-[acyl-carrier-protein]
Step 2 of 2: Lipoyl synthase, gene lipA (Krad_3288), UniProt A6WD63, EC 2.8.1.8
  [[Fe-S] cluster scaffold protein carrying a second [4Fe-4S](2+) cluster] + N(6)-octanoyl-L-lysyl-[protein] + 2 oxidized [2Fe-2S]-[ferredoxin] + 2 S-adenosyl-L-methionine + 4 H(+) = [[Fe-S] cluster scaffold protein] + N(6)-[(R)-dihydrolipoyl]-L-lysyl-[protein] + 4 Fe(3+) + 2 hydrogen sulfide + 2 5'-deoxyadenosine + 2 L-methionine + 2 reduced [2Fe-2S]-[ferredoxin] [RHEA:16585]
  Cofactors: [4Fe-4S] cluster
  Location: Cytoplasm
  Function: Catalyzes the radical-mediated insertion of two sulfur atoms into the C-6 and C-8 positions of the octanoyl moiety bound to the lipoyl domains of lipoate-dependent enzymes, thereby converting the octanoylated domains into lipoylated derivatives.
  Evidence for the pathway: by sequence model
